MNXR158958: Chiral conversion of R to S form of iburpofen in hepatocytes

Reaction: Ibuprofen-CoA-R form (MNXM1093223) = Ibuprofen-CoA-S form (MNXM1093224)
Not balanced or not checked.
Compounds:
- Ibuprofen-CoA-R form (MNXM1093223; biggM:ibupcoa__R)
- Ibuprofen-CoA-S form (MNXM1093224; biggM:ibupcoa__S)

The same reaction in each source database:
- BiGG IBUP_Rshep (Chiral conversion of R to S form of iburpofen in hepatocytes): Ibuprofen-CoA-S form = Ibuprofen-CoA-R form
